1-Alkyl-2-acetyl-sn-glycero-3-phosphates (cpd21770) in ModelSEED biochemistry

formula C6H10O7PR, charge -2; SMILES *COC[C@H](COP(=O)([O-])[O-])OC(C)=O

Synonyms: a 1-alkyl-2-acetyl-sn-glycero 3-phosphate

MetaCyc 1-Alkyl-2-acetyl-sn-glycero-3-phosphates

Formed in:
- Acetyl-CoA + 1-Alkyl-sn-glycerol-3-phosphates <=> CoA + 1-Alkyl-2-acetyl-sn-glycero-3-phosphates (rxn17449, EC 2.3.1.105)
Consumed in:
- H2O + 1-Alkyl-2-acetyl-sn-glycero-3-phosphates <=> Phosphate + 1-Alkyl-2-acetyl-sn-glycerol (rxn19136, EC 3.1.3.59)